kauralexin biosynthesis (MetaCyc pathway; reactions matched in BKMS-react)

1. geranylgeranyl diphosphate = (+)-copalyl diphosphate
   enzyme: copalyl diphosphate synthase (EC 5.5.1.12); ent-copalyl diphosphate synthase (EC 5.5.1.13) [Arabidopsis thaliana GA1]; syn-copalyl-diphosphate synthase (EC 5.5.1.14)
   note: subsequently R05092; natural substrates
   ids: KEGG R02068,R06298,R06312; MetaCyc 5.5.1.13-RXN,RXN-4861,RXN-8528; BRENDA BR40507,BR44349,BS386478
2. ent-copalyl diphosphate = ent-isokaurene + diphosphate
   enzyme: ent-isokaurene synthase (EC 4.2.3.103); ent-kaurene synthase (EC 4.2.3.19) [Arabidopsis thaliana GA2]
   note: natural substrates
   ids: MetaCyc RXN-12593; BRENDA BR49997
3. kauralexin A1 + dioxygen = kauralexin A3 + H2O
   enzyme:  (EC 1.13.12)
   note: natural substrates
   ids: MetaCyc RXN-12597
4. kauralexin A3 + NADPH + dioxygen = NADP+ + H2O + kauralexin A2
   enzyme:  (EC 1.14.13)
   note: natural substrates
   ids: MetaCyc RXN-12598
5. ent-kaurene + H+ + NADPH + dioxygen = kauralexin A1 + H2O + NADP+
   enzyme:  (EC 1.14.13)
   note: natural substrates
   ids: MetaCyc RXN-12599
6. kauralexin B1 + dioxygen = kauralexin B3 + H2O
   enzyme:  (EC 1.13.12)
   note: natural substrates
   ids: MetaCyc RXN-12600
7. kauralexin B3 + NADPH + dioxygen = NADP+ + H2O + kauralexin B2
   enzyme:  (EC 1.14.13)
   note: natural substrates
   ids: MetaCyc RXN-12601
8. ent-isokaurene + H+ + NADPH + dioxygen = kauralexin B1 + H2O + NADP+
   enzyme:  (EC 1.14.13)
   note: natural substrates
   ids: MetaCyc RXN-12602
Gene names in square brackets are Swiss-Prot proteins with that EC number.